# yybP-ykoY regulon

Organism: Streptococcus pneumoniae TIGR4
Source: RegPrecise 3
Regulator type: RNA regulatory element
Size: 1 genes in 1 operons
Method: comparative genomics reconstruction; positions are relative to the first gene's start codon

Regulated operons:
Operon atcL
  Element: ATGGTACTACTCAAG... at -148 (score 48.2)
  atcL (SP_1551): Calcium-transporting ATPase (EC 3.6.3.8)

Regulator family: RF00080
Regulog: yybP-ykoY - Streptococcaceae
